Causal activity model. Organism: Danio rerio.

1. activity of b4galt7 [mutant phenotype: PMID 31862401]
   is causally upstream of or within cranial skeletal system development [mutant phenotype: PMID 31862401]

2. activity of b4galt7 [mutant phenotype: PMID 31862401]
   is causally upstream of or within cartilage development [mutant phenotype: PMID 31862401]

3. activity of b4galt7 [mutant phenotype: PMID 31862401]
   is causally upstream of or within chondroitin sulfate proteoglycan biosynthetic process [mutant phenotype: PMID 31862401]

4. activity of b4galt7 [mutant phenotype: PMID 31862401]
   is causally upstream of or within heparan sulfate proteoglycan biosynthetic process [mutant phenotype: PMID 31862401]

5. activity of b4galt7 [mutant phenotype: PMID 31862401]
   is causally upstream of or within skeletal muscle fiber development [mutant phenotype: PMID 31862401]

6. activity of b4galt7 [mutant phenotype: PMID 31862401]
   is causally upstream of or within thigmotaxis [mutant phenotype: PMID 31862401]

7. activity of b4galt7 [mutant phenotype: PMID 31862401]
   is causally upstream of or within hatching behavior [mutant phenotype: PMID 31862401]

Gene products: b4galt7

Model: Cranial skeletal system development enabled by b4galt7 Drer